Arginine transport ATP-binding protein ArtP (artP, b0864, UniProt P0AAF6)

Organism: Escherichia coli K-12 MG1655
EC: 7.4.2.1
Location: Cell inner membrane; Peripheral membrane protein (Potential)
General function: Involved in nucleotide binding
Specific function: Part of the ABC transporter complex ArtPIQMJ involved in arginine transport. Probably responsible for energy coupling to the transport system

Reactions
L-Arginine + Adenosine triphosphate + Water => L-Arginine + Adenosine diphosphate + Phosphate + Hydrogen ion + ADP

Metabolites
Adenosine triphosphate; ADP; Hydrogen ion; L-Arginine; Phosphate; Water

Gene Ontology
Function: adenyl nucleotide binding; adenyl ribonucleotide binding; ATP binding; ATPase activity; binding; catalytic activity; hydrolase activity; hydrolase activity, acting on acid anhydrides; hydrolase activity, acting on acid anhydrides, in phosphorus-containing anhydrides; nucleoside binding; nucleoside-triphosphatase activity; nucleotide binding; purine nucleoside binding; pyrophosphatase activity

References
PMID 9278503, PMID 16738553, PMID 8905232, PMID 8501075, PMID 8801422